3-oxosteroid 1-dehydrogenase
KEGG ortholog K05898
Symbol: kstD
EC: 1.3.99.4

## Reactions catalysed
* Androstenedione + Acceptor <=> Androsta-1,4-diene-3,17-dione + Reduced acceptor (R09884)

## Pathways
* Steroid degradation (map00984)
* Metabolic pathways (map01100)
* Microbial metabolism in diverse environments (map01120)

## Functional classification
* Enzymes > 1. Oxidoreductases > 1.3  Acting on the CH-CH group of donors > 1.3.99  With unknown physiological acceptors > 1.3.99.4  3-oxosteroid 1-dehydrogenase

## Genes in model organisms
* Mycobacterium tuberculosis H37Rv: kstD

## Cross-references
* COG: COG1053
* GO: 0047571

## References
* Knol J et al. 3-Keto-5alpha-steroid Delta(1)-dehydrogenase from Rhodococcus erythropolis SQ1 and its orthologue in Mycobacterium tuberculosis H37Rv are highly specific enzymes that function in cholesterol catabolism. Biochem J 410:339-46 (2008) doi:10.1042/BJ20071130
* Ouellet H et al. Cholesterol catabolism as a therapeutic target in Mycobacterium tuberculosis. Trends Microbiol 19:530-9 (2011) doi:10.1016/j.tim.2011.07.009
